Pathway figure: Prediction of amino acid biosynthesis according to the metabolic annotation of P
Paper: Genome-wide sequencing and metabolic annotation of Pythium irregulare CBS 494.86: understanding Eicosapentaenoic acid production. Bruna S. Fernandes, et al. BMC Biotechnol. 2019;19:41. PMC6598237, F4

Caption: Prediction of amino acid biosynthesis according to the metabolic annotation of P. irregulare CBS 494.86. The amino acid pathways are listed from A to F. The reactions are enumerated inside each specific pathway, followed by the encoded EC number. The EC numbers with a question mark (?) are cases of reactions not predicted by the metabolic annotation. Some metabolites and reactions are marked with M (metabolites) and/or numbers decoded as follows: in D- L-Alanine, L-Valine, Leucine & Iso-Leucine pathway, M.1 = (R)-3-Hydro 3-methyl 2-oxopentanoate, M.2 = (S)-2,3 Dihydroxy 3-methypentanoate, M.3 = (S)-3-Methyl 2-oxopentanoate, M.4 = 2-Isopropylmaleate, M.5 = (2R,3S)-3-Isopropylmalate, M.6 = (2S)-2-Isopropyl 3-oxopentanoate, M.7 = 4-Methyl 2-oxopentanoate; 3 = EC:1.1.1.86; 4 = EC: 1.1.1.86; 5 = EC: 4.2.1.9; 13 = EC: 2.3.3.13, 14 = EC: 4.2.1.33; 15 = EC: 1.1.1.85; 16 = Spontaneous; in E – L-Glutamate, L-Glutamine, Proline & Arginine pathway, M.8 = N-Acetyl-glutamate, M.9 = N-Acetyl-glutamyl-P, M.10 = N-Acetylglutamate semialdehyde, M.11 = N-Acetyl-ornithine, 5 = EC: 2.3.1.1; 6 = EC: 2.7.2.8; 7 = EC: 1.2.1.38; 8 = EC: 2.6.1.11; 9 = EC: 3.5.1.14; in E – L-Glutamine, L-Glutamate, Proline & Arginine pathway, M.12 = L-Glutamate 5-semialdehyde; M13 = (S)-1-Pyrroline-5-carboxylate;11 = non-enzymatic; 12 = EC:1.5.1.2; in F – L-Aspartate, L-Asparagine, Lysine, Threonine & L-Methionine pathway, M.14 = (2S,4S)-4-hydroxy 2,3,4,5 tetrahydro-dipicolinate, M.15 = L-2,3,4,5- Tetrahydro-dipicolinate, M.16 = L-L-2,6 Diamino-pimelate, M.17 = meso2,6 Diamino-pimelate, 13 = EC: 4.3.3.7;14 = EC: 1.17.1.8; 15 = EC: 2.6.1.83 (?); 16 = EC: 5.1.1.7 (?); 17 = EC: 4.1.1.20
